Organism: Bifidobacterium longum subsp. infantis ATCC 15697
Source: RegPrecise 3
Regulator type: Transcription factor
Regulation mode: repressor
Size: 9 genes in 3 operons
Method: comparative genomics reconstruction; positions are relative to the first gene's start codon

Regulated operons:
- nanH. Sites: ATAAGACGTCTGACGTCTTAT at -200 (score 6.5); ATCAGACGTCTGATGTTTCCC at -102 (score 5). Genes: nanH (Blon_0646): Sialidase (EC 3.2.1.18).
- SSF51658-nanK-nanE. Sites: GATATACATCAGATGTCTGAT at -73 (score 5.2); ATCAGATGTCTGATGTATAAT at -66 (score 5.4). Genes: SSF51658 (Blon_0643): Xylose isomerase-like, TIM barrel domain; nanK (Blon_0644): N-acetylmannosamine kinase (EC 2.7.1.60); nanE (Blon_0645): N-acetylmannosamine-6-phosphate 2-epimerase (EC 5.1.3.9).
- nanB-nanC-nanD-nanF-nanA. Sites: GGGAAACATCAGACGTCTGAT at -250 (score 4.9); ATAAGACGTCAGACGTCTTAT at -152 (score 6.6). Genes: nanB (Blon_0647): Predicted sialic acid ABC transporter, solute binding component; nanC (Blon_0648): Predicted sialic acid ABC transporter, permease component; nanD (Blon_0649): Predicted sialic acid ABC transporter, permease component and ATP-binding component; nanF (Blon_0650): Predicted sialic acid ABC transporter, ATP binding component; nanA (Blon_0651): N-acetylneuraminate lyase (EC 2.5.1.56).

Regulon: NanR regulon
Biological process: Sialic acid utilization
Effector: Sialic acid
Regulator family: GntR/Others
Regulator locus tag: Blon_0642
Regulog: NanR - Bifidobacteriaceae
